Organism: Homo sapiens
Type: enzyme
EC: 6.1.1.5
Location: Cytoplasm
General function: Involved in nucleotide binding
Domains: Anticodon_1 (PF08264), tRNA-synt_1 (PF00133)

Reactions
Adenosine triphosphate + Isoleucine + tRNA(Ile) = Adenosine monophosphate + Pyrophosphate + L-Isoleucyl-tRNA(Ile) (experimental data; R03656)

Associated metabolites
L-Isoleucine (PMID 12788342, 12783542, 16397872, 14672940, 15163798); Adenosine monophosphate; Pyrophosphate; Adenosine triphosphate; Phosphate

Pathways
Aminoacyl-tRNA biosynthesis (map00970)

Gene Ontology
Biological process: tRNA aminoacylation for protein translation; regulation of translational fidelity; isoleucyl-tRNA aminoacylation
Cellular component: cytosol; nucleus
Component: cytoplasm; intracellular part; cell part
Function: binding; isoleucine-trna ligase activity; nucleotide binding; catalytic activity; nucleoside binding; purine nucleoside binding; adenyl nucleotide binding; adenyl ribonucleotide binding; atp binding; ligase activity; ligase activity, forming carbon-oxygen bonds; ligase activity, forming aminoacyl-trna and related compounds; aminoacyl-trna ligase activity
Molecular function: ATP binding; aminoacyl-tRNA editing activity; isoleucine-tRNA ligase activity
Process: cellular macromolecule biosynthetic process; isoleucyl-trna aminoacylation; translation; metabolic process; rna metabolic process; macromolecule biosynthetic process; trna aminoacylation for protein translation; biosynthetic process; macromolecule metabolic process; cellular macromolecule metabolic process; trna aminoacylation; trna metabolic process; ncrna metabolic process

References
PMID 14702039, PMID 19608861, PMID 18669648, PMID 17924679, PMID 19413330, PMID 15164053, PMID 17974005, PMID 8052601, PMID 7721108

Protein: Isoleucine--tRNA ligase, cytoplasmic (gene IARS, UniProt P41252, HMDBP00614, locus 9q21); also called IRS, IleRS, Isoleucine--tRNA ligase, Isoleucyl-tRNA synthetase